Pathway figure: Schematic representation of the metabolic pathways at the pyruvate branching point in S
Paper: l-Lactic acid production from glucose and xylose with engineered strains of Saccharomyces cerevisiae: aeration and carbon source influence yields and productivities. Vera Novy, et al. Microb Cell Fact. 2018;17:59. PMC5894196, Fig. 1

Caption: Schematic representation of the metabolic pathways at the pyruvate branching point in S. cerevisiae engineered for conversion of glucose and xylose to l-lactic acid. Pathways are indicated with dashed arrows. Single enzyme reactions are represented in full arrows with the participating enzymes specified in brackets. ADH1-5 alcohol dehydrogenase 1 to 5, LDH lactate dehydrogenase, PDC1; 5; 6 pyruvate decarboxylase 1, 5 and 6, PPP pentose phosphate pathway
